MNXR200719: reaction in the MetaNetX namespace

Reaction: keto-D-fructose [side 1] + a [PTS enzyme I]-Npi-phospho-L-histidine [side 2] = a [PTS enzyme I]-L-histidine [side 2] + D-fructose 1-phosphate [side 2]
Not balanced or not checked. Transport between compartments.
Compounds:
- keto-D-fructose (MNXM1363863; chebi:48095), C6H12O6, charge 0, SMILES O=C(CO)[C@@H](O)[C@H](O)[C@H](O)CO
- a [PTS enzyme I]-Npi-phospho-L-histidine (MNXM145533; metacycM:PTS-I-pi-phospho-L-histidines), C6H6N3O4P*2, charge -2, SMILES [*]N[C@@H](CC1=CN=CN1P(=O)([O-])[O-])C([*])=O
- a [PTS enzyme I]-L-histidine (MNXM145532; metacycM:PTS-I-Histidines), C6H7N3O*2, charge 0, SMILES [*]N[C@@H](CC1=CNC=N1)C([*])=O
- D-fructose 1-phosphate (MNXM149012; chebi:78736)

The same reaction in each source database:
- MetaCyc TRANS-RXN-508: D-fructose [outside] + a [PTS enzyme I]-Npi-phospho-L-histidine [inside] => D-fructose 1-phosphate [inside] + a [PTS enzyme I]-L-histidine [inside]
